Pathway figure: Pathophysiology of Alcoholic Hepatitis and Mechanisms of Action of Novel Therapeutic Agents
Paper: The Knowns and Unknowns of Treatment for Alcoholic Hepatitis. Tejasav S. Sehrawat, et al. Lancet Gastroenterol Hepatol. ;5(5):494-506. PMC7238289, F1
Possible Homo sapiens genes, matched automatically to the figure's text: IL22, CXCL1, CXCL8, ALB
Possible Mus musculus genes, matched automatically to the figure's text: Il22, Cxcl1, Od, Alb

Caption: The pathogenesis of alcoholic hepatitis involves the interplay of multiple complex mechanisms. A. Chronic alcohol use causes changes in the gut microbiome composition (dysbiosis) and breakdown of gut barrier function. LPS and other bacterial products can potently activate the innate immune system and are collectively called Pathogen-Associated Molecular Patterns (PAMPs). Increased gut permeability allows for the translocation of bacteria and PAMPs to the liver via splanchnic vasculature. Multiple therapeutics, including antibiotics, fecal transplantation, bovine colostrum, and hyperimmunized bovine colostrum IMM-124E target dysbiosis and reduce endotoxemia. B. Excessive alcohol consumption leads to liver injury by multiple mechanisms. The toxic metabolites of ethanol, particularly acetaldehyde, cause direct hepatocyte oxidative injury as well as injury via formation of protein/DNA adducts. Ethanol metabolites also cause mitochondrial dysfunction and lipid peroxidation which leads to steatosis. Activated immune cells induce cell-mediated cytotoxicity by release of reactive oxygen species (ROS), further exacerbating oxidative injury. Antioxidants have been trialed in alcoholic hepatitis to attenuate oxidative stress. Zinc, in addition to being an antioxidant, is also protective against mitochondrial dysfunction and apoptosis. Cholestasis is another target for alcoholic hepatitis therapy. Obeticholic acid (OCA) is currently in trial as an agonist to the farnesoid X receptor (FXR), which has activity against bile synthesis. The injured liver has two different clinical outcomes, cell death and organ failure vs. liver regeneration and recovery. Hepatocyte injury activates apoptosis and necrosis pathways and releases Damage-Associated Molecular Patterns (DAMPs), which are cell derived molecules capable of activating the immune system. Emricasan and Selonsertib are two inhibitors to apoptosis signaling studied in alcoholic hepatitis. Liver injury also stimulates liver regeneration. Many cytokines, including TNFα and Interleukin-6 (IL-6), are potent activators of liver regeneration. Another cytokine, IL-22, has also been shown to stimulate liver regeneration. Growth colony stimulating factor (G-CSF) and its derivative pegylated G-CSF have shown promising results in multiple early clinical trials. C. The accumulation of DAMPs and PAMPs in the liver activates resident liver immune cells, particularly Kupffer cells, by activation of toll-like receptors (TLRs) and nucleotide-binding oligomerization domain-like receptors (NLRs). Receptor activation enhances NFκB signaling and results in expression of pro-inflammatory molecules, including IL-1β. Pro-IL-1β undergo cleavage by caspase-1, which is activated by the inflammasome complex, to become activated IL-1β. An inhibitor to IL-1β, Anakinra, is currently studied in clinical trials. TNFα inhibitors, including Infliximab, have been tested in clinical trials. Pentoxifylline is another extensively studied compound in the treatment of alcoholic hepatitis. It suppresses NFκB signaling and reduces the production of cytokines, including TNFα. Chemokine receptors, such as C-C chemokine receptors (CCRs), promote inflammatory signaling via stimulation of the NFκB pathway, and a CCR2/CCR5 inhibitor, Cenicriviroc, has been proposed as another target for alcoholic hepatitis therapy. Inflammatory cytokines and chemokines released by Kupffer cells and other liver cells recruit circulating immune cells such as neutrophils and monocytes and promote chemotaxis and infiltration into liver parenchyma. Immune cell infiltration causes secondary cell-mediated injury to the liver parenchymal cells by oxidative injury as described above.
